Pathway figure: Model showing the role of ATAD2 in melanoma and its potential as a therapeutic target for melanoma therapy
Paper: ATAD2 drives melanoma growth and progression and inhibits ferroptosis. Ashok Mari, et al. EMBO Rep. 2026 Jan;27(2). PMC12852765, F7
Possible Homo sapiens genes, matched automatically to the figure's text: BRAF, NRAS, E2F1, ATAD2, GPX4

Caption: ATPase family AAA domain-containing 2 (ATAD2) is regulated by the MAPK pathway via E2F1 transcription factor in melanoma. Targeting ATAD2 leads to ferroptosis induction in melanoma cells by inhibiting GPX4 expression, contributing to tumor growth suppression. Thus, ATAD2 can be targeted via small-molecule inhibitors, either alone or in combination with a MAPK inhibitor to provide effective melanoma therapy. Figure was created using BioRender. Source data are available online for this figure
